Pathway figure: Xanthine Derivative KMUP-1 Attenuates Experimental Periodontitis by Reducing Osteoclast Differentiation and Inflammation
Paper: Xanthine Derivative KMUP-1 Attenuates Experimental Periodontitis by Reducing Osteoclast Differentiation and Inflammation. Cheng-Hsiang Kuo, et al. Front Pharmacol. 2022;13:821492. PMC9097136, F8
Candidate Homo sapiens genes, from OCR of the figure and alias matching: AKT1, AKT2, AKT3, PIK3CA, PIK3CB, PIK3CD, PIK3CG, PIK3R3, PIK3R4, PIK3R5, PIK3R6, PIK3R1, PIK3R2, NFKB1, TNFSF11, SGCB, GUCY1A2, GUCY1A1, GUCY1B1, GUCY1B2, PRKG1, IL6, CCL2, FOS, NFATC1

Caption: Schematic illustration of molecular mechanism underlying inhibition of PgLPS-induced periodontitis by treatment of KMUP-1. PgLPS triggers pro-inflammatory reactions and thus promotes maturation of osteoclasts. Amplification of osteoclastogenesis leads to imbalance of bone remodeling which aggravates periodontitis progression. KMUP-1, through elevation of the cGMP-PKG pathway and reduction of pro-inflammatory signaling pathways, suppresses PgLPS-induced osteoclast differentiation thereby diminishing functional osteoclast maturation.
